Bioallethrin (BAN)
KEGG drug D07530
Also called: Duocide [veterinary] (TN)

## Properties
Formula: C19H26O3
Exact mass: 302.1882
Mol weight: 302.41

## Efficacy
Insecticide

## Classification
Anatomical Therapeutic Chemical (ATC) classification > P ANTIPARASITIC PRODUCTS, INSECTICIDES AND REPELLENTS > P03 ECTOPARASITICIDES, INCL. SCABICIDES, INSECTICIDES AND REPELLENTS > P03A ECTOPARASITICIDES, INCL. SCABICIDES > P03AC Pyrethrines, incl. synthetic compounds > P03AC02 Bioallethrin

## Comment
Pyrethroid (pyrethrin derivative)
Same as: C14337
ATC code: P03AC02

## Cross-references
CAS: 584-79-2
PubChem: 51091853
ChEBI: 34572
LigandBox: D07530
J-GLOBAL: J445F
